Relations of Homo sapiens ARHGEF5 in Comparative Toxicogenomics Database, through Pathway Commons
Gene-to-gene relations here were derived automatically, often by joining two papers through a shared chemical. They need not mean that one gene acts on the other.

ARHGEF5 is affected by CGP 52608 [PMID 28238834]; FR900359 [PMID 37730182]; benzo[a]pyrene [PMID 20064835]; bis(2-ethylhexyl) phthalate [PMID 31163220]; butan-1-ol [PMID 29432896]; caffeine [PMID 35688186]; cyclosporin A [PMID 20106945, 25562108]; phenobarbital [PMID 19159669]; quercetin [PMID 35688186]; silicon dioxide [PMID 25895662]; sodium arsenite [PMID 22714537].
ARHGEF5 is in a complex with RORA.